CDase, Ceramidase (Drosophila melanogaster)

Lipid-related gene in the LIPID MAPS Proteome Database (LMP009050). Gene ID 43618. UniProt Q9VA70.

Synonyms: anon-WO0118547.407; cdase; CG1471; Dmel\CG1471; fcd; slab
Map Location: 99F5-99F6
GO function: ceramidase activity (IEA)
Domains: Neutral/alkaline nonlysosomal ceramidase